DIABLO
Type: protein
Organism: Homo sapiens
Identifier: Q9NR28
Protein name: Diablo IAP-binding mitochondrial protein

Curated causal relations that act on it:
1. BAK1 (Bcl-2 homologous antagonist/killer) up-regulates DIABLO (indirect).
  Evidence (PMID 21210296; Homo sapiens): Permeabilization of the outer mitochondrial membrane allows the leakage of at least five apoptotic mediators from the mitochondrial intermembrane space, such as cyt c, (diablo/diablo), htra2/omi, apoptosis-inducing factors (aif), and endonuclease g. Such modifications result in their activation and translocation to outer mitochondrial membrane (omm) which helps it to interact with multidomain pro-apototic members, bax/baklike proteins, leading to their oligomerization and formation of pore.
2. BAX (Apoptosis regulator BAX) up-regulates DIABLO (indirect).
  Evidence (PMID 21210296; Homo sapiens): Permeabilization of the outer mitochondrial membrane allows the leakage of at least five apoptotic mediators from the mitochondrial intermembrane space, such as cyt c,(diablo/diablo), htra2/omi, apoptosis-inducing factors (aif), and endonuclease g. Such modifications result in their activation and translocation to outer mitochondrial membrane (omm) which helps it to interact with multidomain pro-apototic members, bax/baklike proteins, leading to their oligomerization and formation of pore.
3. MAPK8 (Mitogen-activated protein kinase 8) up-regulates the activity of DIABLO by phosphorylation at Ser6 (sWLSRSVT).
  Evidence (PMID 25310587; Homo sapiens): JNK1‑mediated phosphorylation of Smac/DIABLO at the serine 6 residue is functionally linked to its mitochondrial release during TNF‑α-‑induced apoptosis of HeLa cells.
4. BAK1 (Bcl-2 homologous antagonist/killer) up-regulates DIABLO by relocalization.
  Evidence (PMID 14585074; Homo sapiens; Translocation from Mitochondria to Cytosol): Bax and/or bak-mediated release of pro-apoptotic mediators including smac/diablo and omi
5. BAX (Apoptosis regulator BAX) up-regulates DIABLO by relocalization.
  Evidence (PMID 14585074; Homo sapiens; Translocation from Mitochondria to Cytosol): Bax and/or bak-mediated release of pro-apoptotic mediators including smac/diablo and omi
6. BCL2 (Apoptosis regulator Bcl-2) down-regulates DIABLO (indirect).
  Evidence (PMID 14585074; Homo sapiens): Bcl- confers protection to apoptosis by interference with bax/bak-mediated release of the pro-apoptotic mitochodrial factors smac/diablo and htra2/omi
7. HSPB1 (Heat shock protein beta-1) down-regulates DIABLO (indirect).
  Evidence (PMID 12855565; Homo sapiens): These data demonstrate that hsp27 inhibits the release of smac
8. BIRC5 (Baculoviral IAP repeat-containing protein 5) down-regulates DIABLO by binding.
  Evidence (PMID 17546047; Homo sapiens): Mitochondrial survivin associated with smac/diablo, delaying its release.
9. BIRC7 (Baculoviral IAP repeat-containing protein 7) down-regulates DIABLO by binding.
  Evidence (PMID 15485396; Homo sapiens, melanoma cell): These results suggest that ml-iap might regulate apoptosis by sequestering smac and preventing it from antagonizing xiap-mediated caspases, rather than by direct caspases.
10. MAPK10 (Mitogen-activated protein kinase 10) down-regulates DIABLO by phosphorylation.
  Evidence (PMID 17686459; Homo sapiens, HeLa cell): Here we demonstrate that jnk3 can phosphorylate smac. Phosphorylation of smac by jnk3 attenuates its interaction with xiap. These results suggest that jnk3 activity can attenuate the progression of apoptosis through a novel mechanism of action, the down-regulation of interaction between smac and xiap.
11. AREL1 (Apoptosis-resistant E3 ubiquitin protein ligase 1) destabilizes DIABLO by ubiquitination at Lys191 (RNHIQLVkLQVEEVH), Lys62 (CAVPIAQkSEPHSLS).
  Evidence (PMID 31732561; Homo sapiens, NCI-H1299 cell): AREL1 ubiquitinated SMAC, primarily on Lys62 and Lys191  E701A substitution in the AREL1 HECT domain substantially increased its autopolyubiquitination and SMAC ubiquitination activity, whereas deletion of the last three amino acids at the C terminus completely abrogated AREL1 autoubiquitination and reduced SMAC ubiquitination.
  Evidence (PMID 23479728; Homo sapiens, NCI-H1299 cell): Furthermore, the ubiquitination and degradation of SMAC, HtrA2, and ARTS were significantly enhanced in AREL1-expressing cells following apoptotic stimulation, indicating that AREL1 binds to and ubiquitinates cytosolic but not mitochondria-associated forms of IAP antagonists 
12. BIRC2 (Baculoviral IAP repeat-containing protein 2) destabilizes DIABLO by ubiquitination.
  Evidence (PMID 12525502; Homo sapiens, HEK-293 cell): Here we show that cIAP1 and cIAP2 are E3 ubiquitin-protein isopeptide ligases (ubiquitin ligases) for Smac. cIAPs stimulate Smac ubiquitination both in vivo and in vitro, leading to Smac degradation. cIAP1 and cIAP2 associate with overlapping but distinct subsets of E2 (ubiquitin carrier protein) ubiquitin-conjugating enzymes. The substrate-dependent E3 activity of cIAPs is mediated by their RING domains and is dependent on the specific interactions between cIAPs and Smac.
13. BIRC3 (Baculoviral IAP repeat-containing protein 3) destabilizes DIABLO by ubiquitination.
  Evidence (PMID 12525502; Homo sapiens, HEK-293 cell): Here we show that cIAP1 and cIAP2 are E3 ubiquitin-protein isopeptide ligases (ubiquitin ligases) for Smac. cIAPs stimulate Smac ubiquitination both in vivo and in vitro, leading to Smac degradation. cIAP1 and cIAP2 associate with overlapping but distinct subsets of E2 (ubiquitin carrier protein) ubiquitin-conjugating enzymes. The substrate-dependent E3 activity of cIAPs is mediated by their RING domains and is dependent on the specific interactions between cIAPs and Smac.
14. XIAP (E3 ubiquitin-protein ligase XIAP) destabilizes DIABLO by ubiquitination.
  Evidence (PMID 15749826; in vitro): Xiap functions as ubiquitin ligase toward smac to inhibit apoptosis.